Tetrahydrofolate interconversion in Chlorobaculum parvum (strain DSM 263 / NCIMB 8327) (Chlorobium vibrioforme subsp. thiosulfatophilum)

Class: One-carbon metabolism

Member: Serine hydroxymethyltransferase, gene glyA (Cpar_1518), UniProt B3QPR3, EC 2.1.2.1
  (6R)-5,10-methylene-5,6,7,8-tetrahydrofolate + glycine + H2O = (6S)-5,6,7,8-tetrahydrofolate + L-serine [RHEA:15481]
  Cofactors: pyridoxal 5'-phosphate
  Location: Cytoplasm
  Function: Catalyzes the reversible interconversion of serine and glycine with tetrahydrofolate (THF) serving as the one-carbon carrier. This reaction serves as the major source of one-carbon groups required for the biosynthesis of purines, thymidylate, methionine, and other important biomolecules. Also exhibits THF-independent aldolase activity toward beta-hydroxyamino acids, producing glycine and aldehydes, via a retro-aldol mechanism.
  Evidence for the pathway: by sequence model
